Organism: Homo sapiens

Ligands in cell-cell communication lists:
- EFNA4 (Ephrin-A4): listed by Baccin 2019 (via LIANA), CellCall (via LIANA), CellChatDB (via LIANA), CellChatDB v2, CellPhoneDB (via LIANA), CellPhoneDB v5, CellTalkDB, Cellinker (via LIANA), ConnectomeDB2025, EMBRACE (via LIANA), ICELLNET (via LIANA), ICELLNET v2, LIANA consensus, LRdb, NicheNet v1, NicheNet v2, OmniPath ligrecextra, Pavlicev 2017, Ramilowski 2015, Raredon 2019, connectomeDB2020, iTALK; EPHA signalling; cell-cell contact; Signaling by Ephrin; ligand-receptor; Growth factor: Ephrins; plasma membrane ligand; inferred from the human pair; literature supported; stimulation; Ephrins; PMID 15114347, 24003208, 11114742, 10366629, 22568954, 9267020, 19836338, 33961781, 23331499
- EFNA5 (Ephrin-A5): listed by Baccin 2019 (via LIANA), CellCall (via LIANA), CellChatDB (via LIANA), CellChatDB v2, CellPhoneDB (via LIANA), CellPhoneDB v5, CellTalkDB, Cellinker (via LIANA), ConnectomeDB2025, EMBRACE (via LIANA), HPMR (via LIANA), ICELLNET v2, LIANA consensus, LRdb, NicheNet v1, NicheNet v2, OmniPath ligrecextra, Pavlicev 2017, Ramilowski 2015, Raredon 2019, connectomeDB2020, iTALK; EPHA signalling; cell-cell contact; Signaling by Ephrin; ligand-receptor; Growth factor: Ephrins; plasma membrane ligand; literature supported; stimulation; Ephrins; PMID 15114347, 24003208, 11114742, 9330863, 8755474, 22568954, 23385583, 23959867, 9576626, 19836338, 33961781, 23812375, 18988627, 23331499
- EFNA1 (Ephrin-A1): listed by Baccin 2019 (via LIANA), CellCall (via LIANA), CellChatDB (via LIANA), CellChatDB v2, CellPhoneDB (via LIANA), CellPhoneDB v5, CellTalkDB, Cellinker (via LIANA), ConnectomeDB2025, EMBRACE (via LIANA), ICELLNET v2, LIANA consensus, LRdb, NicheNet v1, NicheNet v2, OmniPath ligrecextra, Pavlicev 2017, Ramilowski 2015, Raredon 2019, connectomeDB2020, iTALK; EPHA signalling; cell-cell contact; Signaling by Ephrin; ligand-receptor; Growth factor: Ephrins; plasma membrane ligand; inferred from the human pair; literature supported; stimulation; Ephrins; PMID 15114347, 24003208, 11114742, 9330863, 8755474, 10366629, 12775584, 22568954, 19836338, 9576626, 23331499, 16189514
- EFNA2 (Ephrin-A2): listed by Baccin 2019 (via LIANA), CellCall (via LIANA), CellChatDB (via LIANA), CellChatDB v2, CellPhoneDB (via LIANA), CellPhoneDB v5, CellTalkDB, Cellinker (via LIANA), ConnectomeDB2025, EMBRACE (via LIANA), ICELLNET v2, LIANA consensus, LRdb, NicheNet v1, NicheNet v2, OmniPath ligrecextra, Pavlicev 2017, Ramilowski 2015, connectomeDB2020, iTALK; EPHA signalling; cell-cell contact; Signaling by Ephrin; ligand-receptor; Growth factor: Ephrins; plasma membrane ligand; inferred from the human pair; literature supported; stimulation; PMID 15114347, 24003208, 11114742, 9330863, 22568954, 19836338
- EFNA3 (Ephrin-A3): listed by Baccin 2019 (via LIANA), CellCall (via LIANA), CellChatDB (via LIANA), CellChatDB v2, CellPhoneDB (via LIANA), CellPhoneDB v5, CellTalkDB, Cellinker (via LIANA), ConnectomeDB2025, EMBRACE (via LIANA), ICELLNET v2, LIANA consensus, LRdb, NicheNet v1, NicheNet v2, OmniPath ligrecextra, Pavlicev 2017, Ramilowski 2015, connectomeDB2020, iTALK; EPHA signalling; cell-cell contact; Signaling by Ephrin; ligand-receptor; Growth factor: Ephrins; plasma membrane ligand; inferred from the human pair; literature supported; stimulation; PMID 15114347, 24003208, 11114742, 9330863, 12496762, 22568954
- EFNB2 (Ephrin-B2): listed by Baccin 2019 (via LIANA), CellChatDB (via LIANA), CellChatDB v2, CellPhoneDB v5, CellTalkDB, Cellinker (via LIANA), ConnectomeDB2025, EMBRACE (via LIANA), ICELLNET v2, LIANA consensus, LRdb, NicheNet v1, NicheNet v2, OmniPath ligrecextra, Pavlicev 2017, Ramilowski 2015, Raredon 2019, connectomeDB2020, iTALK; EPHB signalling; cell-cell contact; Signaling by Ephrin; ligand-receptor; Growth factor: Ephrins; plasma membrane ligand; inferred from the human pair; literature supported; stimulation; Ephrins; PMID 15114347, 24003208, 9330863, 12761826, 22568954, 19836338, 19875447
- EFNB1 (Ephrin-B1): listed by Baccin 2019 (via LIANA), CellChatDB (via LIANA), CellChatDB v2, CellPhoneDB (via LIANA), CellPhoneDB v5, CellTalkDB, Cellinker (via LIANA), ConnectomeDB2025, EMBRACE (via LIANA), ICELLNET v2, LIANA consensus, NicheNet v1, NicheNet v2, OmniPath ligrecextra, Pavlicev 2017, Ramilowski 2015, connectomeDB2020, iTALK; EPHB signalling; cell-cell contact; Signaling by Ephrin; ligand-receptor; Growth factor: Ephrins; plasma membrane ligand; inferred from the human pair; putative; PMID 15114347, 24003208, 22568954, 9330863, 28589441
- EFNB3 (Ephrin-B3): listed by Baccin 2019 (via LIANA), CellChatDB (via LIANA), CellChatDB v2, CellPhoneDB v5, CellTalkDB, Cellinker (via LIANA), ConnectomeDB2025, EMBRACE (via LIANA), ICELLNET v2, LIANA consensus, LRdb, NicheNet v1, NicheNet v2, OmniPath ligrecextra, Pavlicev 2017, Ramilowski 2015, connectomeDB2020, iTALK; EPHB signalling; cell-cell contact; Signaling by Ephrin; ligand-receptor; Growth factor: Ephrins; plasma membrane ligand; inferred from the human pair; literature supported; stimulation; PMID 15114347, 24003208, 12094214, 12649481, 12383247, 9484836, 22568954, 9330863, 33961781, 23812375
- FGFR3 (Fibroblast growth factor receptor 3): listed by CellPhoneDB (via LIANA), LIANA consensus
- FGFR4 (Fibroblast growth factor receptor 4): listed by CellPhoneDB (via LIANA), LIANA consensus
- 24-Epibrassinolide: listed by MetaLinksDB; metabolite binding; score 339
- ADP: listed by MetaLinksDB; metabolite binding; score 955
- B4DXG7: listed by OmniPath ligrecextra
- FGFR2 (Fibroblast growth factor receptor 2): listed by CellPhoneDB (via LIANA)
- Fumaric acid: listed by MetaLinksDB; metabolite binding; score 428
- Glycerol: listed by MetaLinksDB; metabolite binding; score 814
- L-2,4-diaminobutyric acid: listed by MetaLinksDB; metabolite binding; score 428
- PDGFRA (Platelet-derived growth factor receptor alpha): listed by Cellinker (via LIANA)
- beta-Sitostenone: listed by MetaLinksDB; metabolite binding; score 428

Receptor: EPHA4
Protein name: Ephrin type-A receptor 4